GMP biosynthesis in Thermosynechococcus vestitus (strain NIES-2133 / IAM M-273 / BP-1)

Class: Purine metabolism

Sub-pathway: GMP from XMP (L-Gln route)
Step 1 of 1: GMP synthase [glutamine-hydrolyzing], gene guaA (tll2418), UniProt Q8DGA5, EC 6.3.5.2
  XMP + L-glutamine + ATP + H2O = GMP + L-glutamate + AMP + diphosphate + 2 H(+) [RHEA:11680]
  Function: Catalyzes the synthesis of GMP from XMP.
  Evidence for the pathway: by sequence model
